Organisms with evidence: Forsythia x intermedia, Sesamum indicum, Sesamum radiatum
Source: MetaCyc

Reaction steps:
1. 4 coniferyl alcohol + oxygen => 4 coniferyl alcohol radical + 2 H2O (EC 1.10.3.2)
   no enzyme is linked to this step in the database
2. 2 coniferyl alcohol + hydrogen peroxide => 2 coniferyl alcohol radical + 2 H2O (EC 1.11.1.7)
   no enzyme is linked to this step in the database
3. 2 coniferyl alcohol radical => (+)-pinoresinol (EC 1.10.3.-)
   enzyme: (+)-pinoresinol-forming dirigent protein [Forsythia x intermedia], encoded by psd_Fi2 (Q9SDR6)
   enzyme: (+)-pinoresinol-forming dirigent protein [Forsythia x intermedia], encoded by PSD_Fi1 (Q9SDR7); cofactors: FMN; activated by ammonium persulfate
   follows step 1
4. (+)-pinoresinol + a reduced [NADPH-hemoprotein reductase] + oxygen => (+)-piperitol + an oxidized [NADPH-hemoprotein reductase] + 2 H2O (EC 1.14.19.74)
   enzyme: piperitol synthase, gene not recorded (protein (+)-piperitol/(+)-sesamin synthase)
   enzyme: piperitol synthase, gene not recorded (protein (+)-piperitol/(+)-sesamin synthase); inhibited by carbon monoxide, tropolone, metyrapone, clotrimazol, miconazole
   enzyme: piperitol synthase [Sesamum indicum], encoded by CYP81Q1
   enzyme: piperitol synthase [Sesamum radiatum], encoded by CYP81Q2
5. 2 (+)-piperitol + oxygen => 2 (+)-sesamolinol (EC 1.13.12.-)
   no enzyme is linked to this step in the database
6. 2 (+)-sesamolinol + oxygen => 2 (+)-sesamolin + 2 H2O (EC 1)
   no enzyme is linked to this step in the database
7. (+)-piperitol + a reduced [NADPH-hemoprotein reductase] + oxygen => (+)-sesamin + an oxidized [NADPH-hemoprotein reductase] + 2 H2O (EC 1.14.19.74)
   enzyme: sesamin synthase, gene not recorded (protein (+)-piperitol/(+)-sesamin synthase); inhibited by metyrapone, clotrimazol, tropolone, carbon monoxide, miconazole
   enzyme: sesamin synthase, gene not recorded (protein (+)-piperitol/(+)-sesamin synthase)
   enzyme: sesamin synthase [Sesamum indicum], encoded by CYP81Q1
   enzyme: sesamin synthase [Sesamum radiatum], encoded by CYP81Q2
   follows step 4
8. 2 (+)-sesamin + oxygen => 2 (+)-sesamolin (EC 1)
   no enzyme is linked to this step in the database

Genes (4): psd_Fi2, PSD_Fi1, CYP81Q1, CYP81Q2

The pathway described above is: sesamin biosynthesis

Identifier: PWY-5469
Pathway class: Lignan Biosynthesis
Linked pathways: (+)-pinoresinol -> matairesinol biosynthesis
Expected taxonomic range: Viridiplantae
